methanol and methylamine oxidation to formaldehyde

3 reactions in ModelSEED biochemistry, ordered through shared intermediates.

1. amine dehydrogenase (rxn23809): H2O + Methanamine + Oxidized-Amicyanins <=> NH3 + Formaldehyde + 2 H+ + Reduced-Amicyanins. EC 1.4.9.1
2. methanol dehydrogenase (cytochrome c) (rxn23811): Methanol + 2 Cytochromes-CL-Ox <=> Formaldehyde + 2 H+ + 2 Cytochromes-CL-Red. EC 1.1.2.7, 1.1.2.e
3. unnamed reaction (rxn45002): H2O + Methanamine + 2 Oxidized-Amicyanins <=> NH3 + Formaldehyde + 2 H+ + 2 Reduced-Amicyanins. EC 1.4.9.1

Classes: Methanol Oxidation; C1 Compound Utilization and Assimilation; Degradation/Utilization/Assimilation

Contained in: superpathway of C1 compounds oxidation to CO2

Contains: methanol oxidation to formaldehyde I; methylamine degradation I